RBFA (Homo sapiens): relations recorded in Comparative Toxicogenomics Database
This database curates links between chemicals and genes. Its gene-to-gene pairs are inferred by rule, often only because both genes are linked to the same chemical, so the cited papers may not show a direct effect.

RBFA has its expression controlled by INS [PMID 28628672]; NOG [PMID 27188386].
RBFA has its state changed by OGA.
RBFA is affected by 3-isobutyl-1-methyl-7H-xanthine [PMID 28628672]; Copper [PMID 20971185]; aristolochic acid A [PMID 33212167]; benzo[a]pyrene [PMID 27901495]; benzo[e]pyrene [PMID 30157460]; bisphenol A [PMID 28628672, 31601247]; cobalt dichloride [PMID 19376846]; dexamethasone [PMID 28628672]; dorsomorphin [PMID 27188386]; enzyme inhibitor [PMID 23301498]; formaldehyde [PMID 23649840]; fulvestrant [PMID 31601247]; indometacin [PMID 28628672]; methapyrilene [PMID 30157460]; methyl methanesulfonate [PMID 23649840]; phenylmercury acetate [PMID 26272509, 27188386]; ribonucleotide; silicon dioxide [PMID 25351596, 25895662]; thapsigargin [PMID 22378314]; tunicamycin [PMID 22378314]; valproic acid [PMID 25979313, 28001369].